Dysregulated cholesterol homeostasis drives inflammasome activation
Loss of sterol metabolic homeostasis triggers inflammasomes – how and why. Eric V. Dang, et al. Curr Opin Immunol. ;56:1-9. PMC6395542, F2

Dysregulated cholesterol homeostasis drives inflammasome activation. (A) Left: Phagocytosis of cholesterol crystals by macrophages can cause damage/rupture of the lysosome. This releases lysosomal contents into the cytosol, and proteins such as cathepsins can subsequently cause cellular damage that is sensed by the NLRP3 inflammasome. Middle: Upon bacterial sensing, macrophages produce the oxysterol 25-HC in order to maintain inhibition of the SREBP2 cholesterol biosynthesis pathway. Macrophages that are impaired for 25-HC production have excess cholesterol, which drives mitochondrial damage and activation of the AIM2 inflammasome via mitochondrial DNA. Right: Macrophages utilize ABCA1/ABCG1 to promote cholesterol efflux to HDL. Deletion of ABCA1/ABCG1 in myeloid cells causes cholesterol buildup and subsequent triggering of the NLRP3 inflammasome. (B) Diagram suggesting possible connection between altered cholesterol homeostasis resulting from pathogen infection or altered organismal metabolic status and engagement of innate immune sensors and inflammation. HDL = High density lipoprotein, 25-HC = 25-hydroxycholesterol

Text mining of the figure suggests these Homo sapiens genes: ABCG1, AIM2, NLRP3, ABCA1, MVK
